Pathway figure: The regulation of the insulin signaling pathway by miRNA cluster mmu–mir-183–96–182
Paper: A computational screen for mouse signaling pathways targeted by microRNA clusters. Jianzhen Xu, et al. RNA. 2008 Jul;14(7):1276-1283. PMC2441985, F3
Possible Homo sapiens genes, matched automatically to the figure's text: SHC1, GRB2, IRS1, RASA1

Caption: Model of the regulation of the insulin signaling pathway by miRNA cluster mmu–mir-183–96–182. Mir-96 and mir-183 are mainly responsible for regulating Irs1, which is the key mediator of the metabolic aspect of the insulin pathway, whereas mir-182 targets Rasa1 and Grb2, both of which play important roles in linking insulin signaling with the Ras pathway. A dotted arrow indicates the experimentally verified miRNA and target gene interactions via luciferase activity assay.
